Reaction: NAD+ + 5beta-Androstane-17beta-ol-3-one <-> NADH + H+ + 5beta-Androstane-3,17-dione (SABIO-RK)

Homo sapiens: 3(or 17)beta-hydroxysteroid dehydrogenase (EC 1.1.1.51).
  5beta-Androstane-17beta-ol-3-one + NAD+ => NADH + 5beta-Androstane-3,17-dione + H+; rate law Michaelis-Menten; pH 7, 37 °C; concentration(5beta-Androstane-17beta-ol-3-one) 2e-07 to 6e-05 M, Km(5beta-Androstane-17beta-ol-3-one) 1.89e-06 M, concentration(NAD+) 0.0023 M, kcat 0.000112 ± 5e-06 s^-1
Homo sapiens: 3(or 17)beta-hydroxysteroid dehydrogenase (EC 1.1.1.51), AKR1D1 (P51857). Source: Conversion of human steroid 5β-reductase (AKR1D1) into 3β-hydroxysteroid dehydrogenase by single point mutation E120H: example of perfect enzyme engineering (PMID 22437839).
  NAD+ + 5beta-Androstane-17beta-ol-3-one => 5beta-Androstane-3,17-dione + H+ + NADH
  values for mutant E120H, pH 7.0, 37.0 °C: Km(5beta-Androstane-17beta-ol-3-one) 5.7e-06 M, kcat(5beta-Androstane-17beta-ol-3-one) 0.00085 s^-1, kcat/Km(5beta-Androstane-17beta-ol-3-one) 150 M^-1 s^-1
  values for wildtype, pH 7.0, 37.0 °C: Km(5beta-Androstane-17beta-ol-3-one) 1.89e-06 M, kcat(5beta-Androstane-17beta-ol-3-one) 0.000112 s^-1
Mesocricetus auratus: 3alpha(17beta)-hydroxysteroid dehydrogenase (NAD+) (EC 1.1.1.239). Source: Demonstration of 3 alpha(17 beta)-hydroxysteroid dehydrogenase distinct from 3 alpha-hydroxysteroid dehydrogenase in hamster liver (PMID 2317205).
  NAD+ + 5beta-Androstane-17beta-ol-3-one => NADH + H+ + 5beta-Androstane-3,17-dione; tissue liver; rate law Michaelis-Menten; pH 7.5, 25 °C; Km(5beta-Androstane-17beta-ol-3-one) 4.9e-06 M, kcat/Km(5beta-Androstane-17beta-ol-3-one) 7.5e+04 M^-1 s^-1, concentration(NAD+) 0.002 M, kcat 0.3667 s^-1, concentration(5beta-Androstane-17beta-ol-3-one) 1e-06 to 9.8e-06 M
  NAD+ + 5beta-Androstane-17beta-ol-3-one => 5beta-Androstane-3,17-dione + H+ + NADH; tissue liver; inhibited by Hexestrol; rate law Competitive inhibition; pH 7.5, 25 °C; concentration(NAD+) 0.002 M, Ki(Hexestrol) 1.7e-07 ± 1e-08 M, concentration(Hexestrol) 0 to 7e-07 M, concentration(5beta-Androstane-17beta-ol-3-one) 8e-07 to 6.3e-06 M
  5beta-Androstane-17beta-ol-3-one + NAD+ => H+ + 5beta-Androstane-3,17-dione + NADH; tissue liver; inhibited by 5beta-Androstane-3beta-ol-17-one; rate law Competitive inhibition; pH 7.5, 25 °C; Ki(5beta-Androstane-3beta-ol-17-one) 6.2e-07 ± 7e-08 M, concentration(5beta-Androstane-3beta-ol-17-one) 0 to 3e-07 M, concentration(5beta-Androstane-17beta-ol-3-one) 8e-07 to 6.3e-06 M, concentration(NAD+) 0.002 M
  NAD+ + 5beta-Androstane-17beta-ol-3-one => 5beta-Androstane-3,17-dione + NADH + H+; tissue liver; inhibited by Medroxyprogesterone acetate; rate law Competitive inhibition; pH 7.5, 25 °C; concentration(5beta-Androstane-17beta-ol-3-one) 8e-07 to 6.3e-06 M, Ki(Medroxyprogesterone acetate) 6.2e-06 ± 1e-07 M, concentration(Medroxyprogesterone acetate) 0 to 2.5e-05 M, concentration(NAD+) 0.002 M
Rattus norvegicus: 3(or 17)beta-hydroxysteroid dehydrogenase (EC 1.1.1.51), Akr1c12 (Q2MHD9). Source: Molecular cloning of a novel type of rat cytoplasmic 17beta-hydroxysteroid dehydrogenase distinct from the type 5 isozyme (PMID 16788056).
  NAD+ + 5beta-Androstane-17beta-ol-3-one => 5beta-Androstane-3,17-dione + NADH + H+; tissue liver; rate law Michaelis-Menten; recombinant; pH 7.4, 25 °C; concentration(NAD+) 0.001 M, Km(5beta-Androstane-17beta-ol-3-one) 9.1e-06 M, kcat 0.2333 s^-1, kcat/Km(5beta-Androstane-17beta-ol-3-one) 2e+04 M^-1 s^-1
  5beta-Androstane-3,17-dione + NADH + H+ => 5beta-Androstane-17beta-ol-3-one + NAD+; tissue liver; rate law Michaelis-Menten; recombinant; pH 7.4, 25 °C; concentration(NADH) 0.0001 M, kcat/Km(5beta-Androstane-3,17-dione) 2833 M^-1 s^-1, kcat 0.05333 s^-1, Km(5beta-Androstane-3,17-dione) 1.9e-05 M